microviridin 1688, microviridin 1739, microviridin 1748 biosynthetic gene cluster from Nostoc sp. TH1S01 (MIBiG BGC0002626)

Organism: Nostoc sp. TH1S01 (NCBI taxon 442893)
Biosynthetic class: ribosomal, RiPP (RiPP type Microviridin)
Locus: JAGKSW010000123.1, positions 52927-58912
Annotation: completeness unknown, quality questionable.

Compounds
- microviridin 1688: C79H105N19O23, 1687.7631 Da; class Macrocyclic; SMILES CC(NC(CCCNC(N)=N)C(NC(CC(N)=O)C(NC1C(NC(C(NC(C(NC(C(N2C(C(N[C@@H](COC(CCC3NC(C(N4)CC5=CNC6=CC=CC=C56)=O)=O)C(NC(CC(OC1C)=O)C4=O)=O)=O)CCC2)=O)CC(C=C7)=CC=C7O)=O)CCCCNC(CCC(NC3=O)C(NC(CC8=CC=C(O)C=C8)C(O)=O)=O)=O)=O)CC(C)C)=O)=O)=O)=O
- microviridin 1739: C82H102N18O25, 1738.7264 Da; class Macrocyclic; SMILES CC(NC(CC1=CC=C(O)C=C1)C(NC(CCC(O)=O)C(NC2C(NC(C(NC(C(NC(C(N3C(C(N[C@@H](COC(CCC4NC(C(N5)CC6=CNC7=CC=CC=C67)=O)=O)C(NC(CC(OC2)=O)C5=O)=O)=O)CCC3)=O)CC(C=C8)=CC=C8O)=O)CCCCNC(CCC(NC4=O)C(NC(CC9=CC=C(O)C=C9)C(O)=O)=O)=O)=O)CCCNC(N)=N)=O)=O)=O)=O
- microviridin 1748: C85H105N17O24, 1747.7518 Da; class Macrocyclic; SMILES CC(NC(CC1=CC=C(O)C=C1)C(NC(CCC(O)=O)C(NC2C(NC(CCCCN)C(NC(C(NC(C(N3C(C(N[C@@H](COC(CCC4NC(C(N5)CC6=CNC7=CC=CC=C67)=O)=O)C(NC(CC(OC2C)=O)C5=O)=O)=O)CCC3)=O)CC8=CNC9=C8C=CC=C9)=O)CCCCNC(CCC(NC4=O)C(NC(CC%10=CC=C(O)C=C%10)C(O)=O)=O)=O)=O)=O)=O)=O)=O

Genes, in cluster order
- KAF91_23765 (MBU7585862.1; 57 aa, + strand): hypothetical protein. predicted role: biosynthetic; domains mvd
- mdnA1 (KAF91_23770, MBU7585863.1; 46 aa, + strand): precursor. predicted role: biosynthetic; domains mvnA, mvd
- mdnA2 (KAF91_23775, MBU7585864.1; 46 aa, + strand): precursor. predicted role: biosynthetic; domains mvnA, mvd
- mdnA3 (KAF91_23780, MBU7585865.1; 46 aa, + strand): precursor. predicted role: biosynthetic; domains mvnA, mvd
- mdnB (KAF91_23785, MBU7585866.1; 329 aa, + strand): ATP-grasp ligase (amide forming)
- mdnC (KAF91_23790, MBU7585867.1; 325 aa, + strand): ATP-grasp ligase (ester forming)
- mdnE (KAF91_23795, MBU7585868.1; 676 aa, + strand): Transporter. predicted role: transport
- mdnD (KAF91_23800, MBU7585869.1; 176 aa, + strand): N-acetyltransferase. predicted role: biosynthetic, additional

References: PMID 34259556, doi:10.1128/mSphere.00562-21